Data on one enzyme class from the literature (BRENDA)
Reaction: The enzyme specifically hydrolyses beta-1,3-galactan and beta-1,3-galactooligosaccharides
Reaction and mechanism in Flammulina velutipes: The enzyme specifically hydrolyses beta-1,3-galactan and beta-1,3-galactooligosaccharides (beta-1,4- and beta-1,6-galactooligosaccharides, agarose, or keratan sulfate do not serve as substrates) [Kotake 2011]
Substrates and products in Flammulina velutipes: beta-1,3-galactan + H2O -> oligo-beta-(1->3)-D-galactose [Kotake 2011]; beta-D-galactopyranosyl-(1->3)-beta-D-galactopyranosyl-(1->3)-beta-D-galactopyranose + H2O -> 3-O-beta-D-galactopyranosyl-beta-D-galactopyranose + D-galactose [Kotake 2011]; beta-D-galactopyranosyl-(1->3)-beta-D-galactopyranosyl-(1->3)-beta-D-galactopyranosyl-(1->3)-beta-D-galactopyranose + H2O -> 3-O-beta-D-galactopyranosyl-beta-D-galactopyranose + D-galactose [Kotake 2011]; beta-D-galactopyranosyl-(1->3)-beta-D-galactopyranosyl-(1->3)-beta-D-galactopyranosyl-(1->3)-beta-D-galactopyranosyl-(1->3)-beta-D-galactopyranose + H2O -> 3-O-beta-D-galactopyranosyl-beta-D-galactopyranose + D-galactose [Kotake 2011]; beta-D-galactopyranosyl-(1->3)-beta-D-galactopyranosyl-(1->3)-beta-D-galactopyranosyl-(1->3)-beta-D-galactopyranosyl-(1->3)-beta-D-galactopyranosyl-(1->3)-beta-D-galactopyranose + H2O -> 3-O-beta-D-galactopyranosyl-beta-D-galactopyranose + beta-D-galactopyranosyl-(1->3)-beta-D-galactopyranosyl-(1->3)-beta-D-galactopyranose + D-galactopyranose (product: after 30 min of reaction time the enzyme produces 42% D-glalactose, 30% dimeric, 20% trimeric and less than 10% tetrameric or pentameric beta-1,3-galactooligosaccharides) [Kotake 2011]; The enzyme does not hydrolyze beta1,3:1,4-glucan, beta-1,3:1,6-glucan, beta-1,3-glucan, xyloglucan, keratan sulfste, kappa-carrageenan, agaraose, 4-nitrophenyl beta-D-galactoside, 4-nitrophenyl beta-D-glucoside, 4-nitrophenyl beta-D-glucuronide, 4-nitrophenyl beta-D-xyloside. It is inactive towards beta-1,4-galactan. It does not hydrolyze 3-O-beta-D-galactopyranosyl-beta-D-galactopyranose. The enzyme requires at least 3 contiguous beta-1,3-residues. The enzyme shows a weak transglycosylation activity. [Kotake 2011]; arabinogalactan + H2O -> ? (from radish leaves) [Yoshimi 2017]; beta-1,3-galactan + H2O -> oligo-beta-(1->3)-D-galactose (best substrate) [Yoshimi 2017]; beta-1,3-galactotetraose + H2O -> 2 beta-1,3-galactobiose [Yoshimi 2017]; beta-1,4-galactan + H2O -> ? (from lupin) [Yoshimi 2017]; gum arabic beta-1,3-galactan I + H2O -> ? [Yoshimi 2017]; gum arabic beta-1,3-galactan II + H2O -> ? [Yoshimi 2017]; larch arabinogalactan + H2O -> ? [Yoshimi 2017]; larch beta-galactan I + H2O -> ? [Yoshimi 2017]; larch beta-galactan II + H2O -> ? [Yoshimi 2017]; larch beta-galactan III + H2O -> ? [Yoshimi 2017]; substrate specificity, overview. Gum arabic from acacia tree is a poor substrate [Yoshimi 2017]
KM in Flammulina velutipes: for beta-1,3-galactan (the value for beta-1,3-galactan is 0.137 mg/ml) [Kotake 2011]; 0.57 mM for beta-D-galactopyranosyl-(1->3)-beta-D-galactopyranosyl-(1->3)-beta-D-galactopyranosyl-(1->3)-beta-D-galactopyranose (pH 5.0, 37°C) [Kotake 2011]; 1.25 mM for beta-D-galactopyranosyl-(1->3)-beta-D-galactopyranosyl-(1->3)-beta-D-galactopyranose (pH 5.0, 37°C) [Kotake 2011]
kcat in Flammulina velutipes: 5.47 s-1 for beta-D-galactopyranosyl-(1->3)-beta-D-galactopyranosyl-(1->3)-beta-D-galactopyranose (pH 5.0, 37°C) [Kotake 2011]; 6.5 s-1 for beta-D-galactopyranosyl-(1->3)-beta-D-galactopyranosyl-(1->3)-beta-D-galactopyranosyl-(1->3)-beta-D-galactopyranose (pH 5.0, 37°C) [Kotake 2011]
kcat/KM in Flammulina velutipes: 1.14 mM-1 s-1 for beta-D-galactopyranosyl-(1->3)-beta-D-galactopyranosyl-(1->3)-beta-D-galactopyranosyl-(1->3)-beta-D-galactopyranose (pH 5.0, 37°C) [Kotake 2011]; 4.38 mM-1 s-1 for beta-D-galactopyranosyl-(1->3)-beta-D-galactopyranosyl-(1->3)-beta-D-galactopyranose (pH 5.0, 37°C) [Kotake 2011]
Specific activity in Flammulina velutipes: 12.8 µmol/min/mg (pH 5.0, 37°C, liberation of D-galactose) [Kotake 2011]; 17 µmol/min/mg (purified recombinant enzyme, pH 5.0, 40°C) [Yoshimi 2017]
Function in Flammulina velutipes: evolution (the enzyme belongs to the glycosyl hydrolase family 16, GH16) [Yoshimi 2017]; physiological function (the endo-beta-1,3-galactanases presumably aid hydrolysis of arabinogalactan-proteins (AGPs) by internally breaking up AGPs, which creates more sites of attack for exo-beta-1,3-galactanase) [Yoshimi 2017]
Source tissue in Flammulina velutipes: mycelium [Kotake 2011]
Post-translational modification in Flammulina velutipes: glycoprotein [Kotake 2011]
Variants in Flammulina velutipes: E138D (no activity) [Kotake 2011]; E143D (no activity) [Kotake 2011]
Molecular weight in Flammulina velutipes: 26690 Da (calculated from amino acid sequence) [Kotake 2011]; 30000 Da (SDS-PAGE) [Kotake 2011]
pH optimum in Flammulina velutipes: 4-6 [Kotake 2011]; 5 (assay at) [Yoshimi 2017]
Temperature optimum in Flammulina velutipes: 45 °C (recombinant enzyme) [Kotake 2011]; 50 °C (native enzyme) [Kotake 2011]; 45 °C (assay at) [Yoshimi 2017]
Cloning in Flammulina velutipes: expressed in Pichia pastoris [Kotake 2011]; DNA and amino acid sequence determination and analysis, sequence comparisons and phylogenetic analysis, recombinant expression in Pichia pastoris [Yoshimi 2017]
Purification in Flammulina velutipes: recombinant enzyme 1.6fold from Pichia pastoris by cation exchange chromatography and gel filtration [Yoshimi 2017]
Substrates and products in Aspergillus flavus: arabinogalactan + H2O -> ? (the enzyme specifically acts on beta-1,3-galactan within the plant proteoglycansin arabinogalactan-proteins (AGPs) in an endo-manner. The carbohydrate moieties of AGPs consist of beta-1,3-galactan main chains and beta-1,6-galactan side chains, to which other auxiliary sugars are attached. Enzyme Af3G hardly hydrolyze native arabinogalactan-proteins (AGPs) alone but acts synergistically with a fungal exo-beta-1,3-galactanase on the AGP) [Yoshimi 2017]; beta-1,3-galactan + H2O -> oligo-beta-(1->3)-D-galactose (best substrate) [Yoshimi 2017]; beta-1,3-galactotetraose + H2O -> 2 beta-1,3-galactobiose (the enzyme seems to prefer hydrolyzing the central beta-1,3-glycosidic linkage of three in beta-1,3-galactotetraose) [Yoshimi 2017]; beta-1,4-galactan + H2O -> ? (from lupin) [Yoshimi 2017]; gum arabic beta-1,3-galactan I + H2O -> ? [Yoshimi 2017]; gum arabic beta-1,3-galactan II + H2O -> ? [Yoshimi 2017]; larch arabinogalactan + H2O -> ? [Yoshimi 2017]; larch beta-galactan I + H2O -> ? [Yoshimi 2017]; larch beta-galactan II + H2O -> ? [Yoshimi 2017]; larch beta-galactan III + H2O -> ? [Yoshimi 2017]; very low activity on native gum arabic and the larch arabinogalactan. Substrate specificity, overview [Yoshimi 2017]; radish leaf arabinogalactan + H2O -> ? [Yoshimi 2017]
Specific activity in Aspergillus flavus: 1 µmol/min/mg (purified recombinant enzyme, pH 5.0, 40°C) [Yoshimi 2017]
Function in Aspergillus flavus: evolution (the enzyme belongs to the glycosyl hydrolase family 16, GH16) [Yoshimi 2017]; physiological function (the endo-beta-1,3-galactanases presumably aid hydrolysis of arabinogalactan-proteins (AGPs) by internally breaking up AGPs, which creates more sites of attack for exo-beta-1,3-galactanase) [Yoshimi 2017]
Subunits in Aspergillus flavus: x * 37000, recombinant enzyme, SDS-PAGE [Yoshimi 2017]
pH optimum in Aspergillus flavus: 5 (recombinant enzyme) [Yoshimi 2017]
pH range in Aspergillus flavus: 3-7 (activity range, profile overview, recombinant enzyme) [Yoshimi 2017]
Temperature optimum in Aspergillus flavus: 40 °C (recombinant enzyme) [Yoshimi 2017]
Temperature range in Aspergillus flavus: 10-60 °C (40% of maximal activity at 50°C and 50% at 10°C, profile overview, recombinant enzyme) [Yoshimi 2017]
Cloning in Aspergillus flavus: DNA and amino acid sequence determination and analysis, sequence comparisons and phylogenetic analysis, recombinant expression in Pichia pastoris [Yoshimi 2017]
Purification in Aspergillus flavus: recombinant enzyme 1.7fold from Pichia pastoris by cation exchange chromatography and gel filtration [Yoshimi 2017]
Substrates and products in Neurospora crassa: arabinogalactan + H2O -> ? (the enzyme specifically acts on beta-1,3-galactan within the plant proteoglycansin arabinogalactan-proteins (AGPs) in an endo-manner. The carbohydrate moieties of AGPs consist of beta-1,3-galactan main chains and beta-1,6-galactan side chains, to which other auxiliary sugars are attached. Enzyme NcEn3GAL hardly hydrolyze native arabinogalactan-proteins (AGPs) alone but acts synergistically with a fungal exo-beta-1,3-galactanase on the AGP. Very low activity on native gum arabic and the larch arabinogalactan) [Yoshimi 2017]; beta-1,3-galactan + H2O -> oligo-beta-(1->3)-D-galactose (best substrate) [Yoshimi 2017]; beta-1,3-galactotetraose + H2O -> 2 beta-1,3-galactobiose (the enzyme seems to prefer hydrolyzing the central beta-1,3-glycosidic linkage of three in beta-1,3-galactotetraose) [Yoshimi 2017]; beta-1,4-galactan + H2O -> ? (from lupin) [Yoshimi 2017]; gum arabic beta-1,3-galactan I + H2O -> ? [Yoshimi 2017]; gum arabic beta-1,3-galactan II + H2O -> ? [Yoshimi 2017]; larch arabinogalactan + H2O -> ? [Yoshimi 2017]; larch beta-galactan I + H2O -> ? [Yoshimi 2017]; larch beta-galactan II + H2O -> ? [Yoshimi 2017]; larch beta-galactan III + H2O -> ? [Yoshimi 2017]; very low activity on native gum arabic and the larch arabinogalactan. Substrate specificity, overview [Yoshimi 2017]; radish leaf arabinogalactan + H2O -> ? [Yoshimi 2017]
Specific activity in Neurospora crassa: 15 µmol/min/mg (purified recombinant enzyme, pH 5.0, 45°C) [Yoshimi 2017]
Function in Neurospora crassa: evolution (the enzyme belongs to the glycosyl hydrolase family 16, GH16) [Yoshimi 2017]; physiological function (the endo-beta-1,3-galactanases presumably aid hydrolysis of arabinogalactan-proteins (AGPs) by internally breaking up AGPs, which creates more sites of attack for exo-beta-1,3-galactanase) [Yoshimi 2017]
Subunits in Neurospora crassa: x * 42000, recombinant enzyme, SDS-PAGE [Yoshimi 2017]
pH optimum in Neurospora crassa: 5 (recombinant enzyme) [Yoshimi 2017]
pH range in Neurospora crassa: 3-7 (over 50% of maximal activity within this range, inactive above pH 8.0, profile overview, recombinant enzyme) [Yoshimi 2017]
Temperature optimum in Neurospora crassa: 45 °C (recombinant enzyme) [Yoshimi 2017]
Temperature range in Neurospora crassa: 10-60 °C (activity range, profile overview, recombinant enzyme) [Yoshimi 2017]
Cloning in Neurospora crassa: DNA and amino acid sequence determination and analysis, sequence comparisons and phylogenetic analysis, recombinant expression in Pichia pastoris [Yoshimi 2017]
Purification in Neurospora crassa: recombinant enzyme 1.2fold from Pichia pastoris by cation exchange chromatography and gel filtration [Yoshimi 2017]
Substrates and products in Flammulina velutipes NBRC 7663: beta-1,3-galactan + H2O -> oligo-beta-(1->3)-D-galactose [Kotake 2011]; beta-D-galactopyranosyl-(1->3)-beta-D-galactopyranosyl-(1->3)-beta-D-galactopyranose + H2O -> 3-O-beta-D-galactopyranosyl-beta-D-galactopyranose + D-galactose [Kotake 2011]; beta-D-galactopyranosyl-(1->3)-beta-D-galactopyranosyl-(1->3)-beta-D-galactopyranosyl-(1->3)-beta-D-galactopyranose + H2O -> 3-O-beta-D-galactopyranosyl-beta-D-galactopyranose + D-galactose [Kotake 2011]; beta-D-galactopyranosyl-(1->3)-beta-D-galactopyranosyl-(1->3)-beta-D-galactopyranosyl-(1->3)-beta-D-galactopyranosyl-(1->3)-beta-D-galactopyranose + H2O -> 3-O-beta-D-galactopyranosyl-beta-D-galactopyranose + D-galactose [Kotake 2011]; The enzyme does not hydrolyze beta1,3:1,4-glucan, beta-1,3:1,6-glucan, beta-1,3-glucan, xyloglucan, keratan sulfste, kappa-carrageenan, agaraose, 4-nitrophenyl beta-D-galactoside, 4-nitrophenyl beta-D-glucoside, 4-nitrophenyl beta-D-glucuronide, 4-nitrophenyl beta-D-xyloside. It is inactive towards beta-1,4-galactan. It does not hydrolyze 3-O-beta-D-galactopyranosyl-beta-D-galactopyranose. The enzyme requires at least 3 contiguous beta-1,3-residues. The enzyme shows a weak transglycosylation activity. [Kotake 2011]

Enzyme: EC 3.2.1.181: galactan endo-beta-1,3-galactanase.
Class: Hydrolases > Glycosylases > Glycosidases, i.e. enzymes that hydrolyse O- and S-glycosyl compounds
Synonyms: endo-beta-1,3-galactanase
Protein in Flammulina velutipes: EN3GAL (F7J1C8) (winter mushroom) [Kotake 2011]; studied in [Yoshimi 2017]
Names used in Flammulina velutipes: endo-beta-1,3-galactanase [Kotake 2011, Yoshimi 2017]; FvEn3GAL [Yoshimi 2017]
Protein in Aspergillus flavus: studied in [Yoshimi 2017]
Names used in Aspergillus flavus: Af3G [Yoshimi 2017]; endo-beta-1,3-galactanase [Yoshimi 2017]
Protein in Neurospora crassa: studied in [Yoshimi 2017]
Names used in Neurospora crassa: endo-beta-1,3-galactanase [Yoshimi 2017]; NcEn3GAL [Yoshimi 2017]
Protein in Flammulina velutipes NBRC 7663: EN3GAL (F7J1C8) (winter mushroom) [Kotake 2011]

References:
[Kotake 2011] Kotake, T.; Hirata, N.; Degi, Y.; Ishiguro, M.; Kitazawa, K.; Takata, R.; Ichinose, H.; Kaneko, S.; Igarashi, K.; Samejima, M.; Tsumuraya, Y. Endo-beta-1,3-galactanase from winter mushroom Flammulina velutipes (2011), J. Biol. Chem., 286, 27848-27854.
[Yoshimi 2017] Yoshimi, Y.; Yaguchi, K.; Kaneko, S.; Tsumuraya, Y.; Kotake, T. Properties of two fungal endo-beta-1,3-galactanases and their synergistic action with an exo-beta-1,3-galactanase in degrading arabinogalactan-proteins (2017), Carbohydr. Res., 453-454, 26-35 .